Organism: Homo sapiens
Category: Metabolic

Description:
Simethicone is a drug that is not metabolized by the human body as determined by current research and biotransformer analysis. Simethicone passes through the liver and is then excreted from the body mainly through the kidney.

Proteins:
Solute carrier organic anion transporter family member 1B1 (SLCO1B1, Q9Y6L6)

Compounds and other labels in the diagram:
Liver

References:
PMID 29126136

Pathway: Simethicone Drug Metabolism (PW132193)